Regulon: THF regulon
Species: Clostridium novyi NT
Database: RegPrecise 3
Biological process: Folate metabolism
Effector: Tetrahydrofolate
Regulator family: RF01831
Regulog: THF - Clostridiaceae
Regulator type: RNA regulatory element
Size: 1 genes in 1 operons
Method: comparative genomics reconstruction; positions are relative to the first gene's start codon

Regulated operons:
- folT. Element: AGGCAGAGTAGGTAT... at -170 (score 90.7). Genes: folT (NT01CX_2426): Substrate-specific component FolT of folate ECF transporter.
